Compound: Arundoin
KEGG compound C16916

Properties:
Formula: C31H52O
Exact mass: 440.4018
Mol weight: 440.74

Cross-references:
PubChem: 96023409
ChEBI: 80794
J-GLOBAL: J12.773F
